alpha-1,6-mannobiose alpha-D-mannohydrolase
KEGG reaction R10809

## Equation
Mannobiose + H2O <=> 2 D-Mannose

## Compounds
H2O (C00001, H2O)
D-Mannose (C00159, C6H12O6)
Mannobiose (C01728, C12H22O11)

## Substrate-product pairs
D-Mannose / Mannobiose (RC00059)
D-Mannose / Mannobiose (RC00451)

## Enzymes
1,6-alpha-D-mannosidase (EC 3.2.1.163)
